Reaction: CMP (MNXM1103302) + an N-acetyl-alpha-neuraminyl-(2->3)-beta-D-galactosyl-(1->3)-N-acetyl-beta-D-glucosaminyl-R (MNXM164543) = CMP-N-acetyl-beta-neuraminate (MNXM1103953) + a beta-D-galactosyl-(1->3)-N-acetyl-beta-D-glucosaminyl derivative (MNXM730683)
Not balanced or not checked.
Compounds:
- CMP (MNXM1103302; chebi:60377), C9H12N3O8P, charge -2, SMILES NC1=NC(=O)N([C@@H]2O[C@H](COP(=O)([O-])[O-])[C@@H](O)[C@H]2O)C=C1
- an N-acetyl-alpha-neuraminyl-(2->3)-beta-D-galactosyl-(1->3)-N-acetyl-beta-D-glucosaminyl-R (MNXM164543; metacycM:aNeuAc-23-bGal-13-bGlcNAC-R), C25H40N2O19*, charge -1, SMILES [*]O[C@@H]1O[C@H](CO)[C@@H](O)[C@H](O[C@@H]2O[C@H](CO)[C@H](O)[C@H](O[C@]3(C(=O)[O-])C[C@H](O)[C@@H](NC(C)=O)[C@H]([C@H](O)[C@H](O)CO)O3)[C@H]2O)[C@H]1NC(C)=O
- CMP-N-acetyl-beta-neuraminate (MNXM1103953; chebi:57812), C20H29N4O16P, charge -2, SMILES CC(=O)N[C@H]1[C@H]([C@H](O)[C@H](O)CO)O[C@](OP(=O)([O-])OC[C@H]2O[C@@H](N3C=CC(N)=NC3=O)[C@H](O)[C@@H]2O)(C(=O)[O-])C[C@@H]1O
- a beta-D-galactosyl-(1->3)-N-acetyl-beta-D-glucosaminyl derivative (MNXM730683; chebi:133506), C14H24NO11*, charge 0, SMILES [*]O[C@@H]1O[C@H](CO)[C@@H](O)[C@H](O[C@@H]2O[C@H](CO)[C@H](O)[C@H](O)[C@H]2O)[C@H]1NC(C)=O

The same reaction in each source database:
- MetaCyc: CMP-N-acetyl-beta-neuraminate + a type 1 histo-blood group antigen precursor disaccharide => an N-acetyl-alpha-neuraminyl-(2->3)-beta-D-galactosyl-(1->3)-N-acetyl-beta-D-glucosaminyl-R + CMP + H+
- ModelSEED: CMP-N-acetylneuraminate + 1,3-beta-D-Galactosyl-N-acetyl-D-glucosaminyl-R = CMP + H+ + aNeuAc-23-bGal-13-bGlcNAC-R

Names: beta-D-galactosyl-(1->3)-N-acetyl-beta-D-galactosaminide alpha-2,3-sialyltransferase
EC numbers: 2.4.3.2 (beta-D-galactosyl-(1->3)-N-acetyl-beta-D-galactosaminide alpha-2,3-sialyltransferase)
Source identifiers: MetaCyc RXN-18256, ModelSEED rxn43455
MetaNetX MNXR121544
